Pathway figure: HBV virus structure and related immune ubiquitination process involving HBx protein
Paper: Ubiquitination in hepatocellular carcinoma immunity. Jianan Zhao, et al. J Transl Med. 2025;23(NA). PMC12102898, F4
Candidate Homo sapiens genes, from OCR of the figure and alias matching: UHRF2, DHX9, CTNNB1, APC, NEDD4, TRAF6, NDUFA13, HMMR, TRIM29

Caption: HBV virus structure and related immune ubiquitination process involving HBx protein. HBx protein in HBV is involved in ubiquitination of endoplasmic reticulum related proteins and Wnt pathway related proteins, leading to immune disorders, abnormal cell proliferation, apoptosis and other physiological function resulting in HCC
